# S-adenosyl-L-methionine:3',4',5,7-tetrahydroxy-3-methoxyflavone 7-O-methyltransferase
KEGG reaction R05323

[Equation]
S-Adenosyl-L-methionine + 3-O-Methylquercetin <=> S-Adenosyl-L-homocysteine + 3,7-Di-O-methylquercetin

[Compounds]
S-Adenosyl-L-methionine (C00019, C15H22N6O5S)
S-Adenosyl-L-homocysteine (C00021, C14H20N6O5S)
3,7-Di-O-methylquercetin (C01265, C17H14O7)
3-O-Methylquercetin (C04443, C16H12O7)

[Substrate-product pairs]
S-Adenosyl-L-methionine / S-Adenosyl-L-homocysteine (RC00003)
3,7-Di-O-methylquercetin / 3-O-Methylquercetin (RC00392)

[Pathways]
Flavone and flavonol biosynthesis (map00944)
Biosynthesis of secondary metabolites (map01110)

[Enzymes]
3-methylquercetin 7-O-methyltransferase (EC 2.1.1.82)

[Comment]
3-methylquercitin 7-O-methyltransferase

[Cross-references]
RHEA: 16184
